MNXR132390: thermolysin

Reaction: Benzyloxycarbonyl-Gly-Leu-Gly-D-Ala (MNXM167206) + H2O (WATER) = Leu-Gly-D-Ala (MNXM168214) + N-benzyloxycarbonylglycine (MNXM4725)
Not balanced or not checked.
Compounds:
- Benzyloxycarbonyl-Gly-Leu-Gly-D-Ala (MNXM167206; sabiorkM:29516)
- H2O (WATER; mnx:WATER), H2O, charge 0, SMILES [H]O[H]
- Leu-Gly-D-Ala (MNXM168214; sabiorkM:29515)
- N-benzyloxycarbonylglycine (MNXM4725; chebi:368997), C10H10NO4, charge -1, SMILES O=C([O-])CNC(=O)OCC1=CC=CC=C1
EC numbers: 3.4.24.27 (thermolysin)

The same reaction in each source database:
- SABIO-RK 13848: H2O + Benzyloxycarbonyl-Gly-Leu-Gly-D-Ala = Benzyloxycarbonyl-Gly + Leu-Gly-D-Ala
